Reaction: Glycocyamidine + H2O = guanidinoacetate
Not balanced or not checked.
Compounds:
- Glycocyamidine (MNXM1099849; sabiorkM:30375)
- H2O (WATER; mnx:WATER), H2O, charge 0, SMILES [H]O[H]
- guanidinoacetate (MNXM730869; chebi:57742), C3H7N3O2, charge 0, SMILES NC(=[NH2+])NCC(=O)[O-]

The same reaction in each source database:
- SABIO-RK: H2O + Glycocyamidine = Guanidinoacetate

Names: creatininase
EC numbers: 3.5.2.10 (creatininase)
Source identifiers: SABIO-RK 14510
MetaNetX MNXR172368
